AMZ2P1 (Homo sapiens): relations recorded in Comparative Toxicogenomics Database

AMZ2P1 is affected by (+)-catechin [PMID 24763279]; 2,3,7,8-tetrachlorodibenzodioxine [PMID 21632981]; Lactic Acid [PMID 30851411]; Resveratrol [PMID 23557933]; acrylamide [PMID 32763439]; aflatoxin B1 [PMID 20106945]; azathioprine [PMID 22623647]; benzo[a]pyrene [PMID 27901495]; bisphenol A [PMID 25047013]; copper(II) sulfate [PMID 19549813]; cyclosporin A [PMID 20106945, 27989131]; ethyl methanesulfonate [PMID 23649840]; formaldehyde [PMID 23649840]; methyl methanesulfonate [PMID 23649840]; resorcinol [PMID 22623647]; sunitinib [PMID 31533062]; torcetrapib [PMID 23228038]; valproic acid [PMID 23179753, 25979313].